HCCS: innate immunity interactions
Curated in InnateDB. Organism: Homo sapiens.

HCCS interacts with ELAVL1 (physical association; HCCS rna). anti bait coimmunoprecipitation, epithelial cell, cervical cell line, PMID 19322201